ketol-acid reductoisomerase
KEGG ortholog K00053
Symbol: ilvC
EC: 1.1.1.86

Reactions catalysed
2-Acetolactate + NADPH + H+ <=> 2,3-Dihydroxy-3-methylbutanoate + NADP+ (R03051)
(R)-2,3-Dihydroxy-3-methylbutanoate + NADP+ <=> (S)-2-Acetolactate + NADPH + H+ (R04439)
(R)-2,3-Dihydroxy-3-methylbutanoate + NADP+ <=> 3-Hydroxy-3-methyl-2-oxobutanoic acid + NADPH + H+ (R04440)
(R)-2,3-Dihydroxy-3-methylpentanoate + NADP+ <=> (R)-3-Hydroxy-3-methyl-2-oxopentanoate + NADPH + H+ (R05068)
(S)-2-Aceto-2-hydroxybutanoate <=> (R)-3-Hydroxy-3-methyl-2-oxopentanoate (R05069)
(S)-2-Acetolactate <=> 3-Hydroxy-3-methyl-2-oxobutanoic acid (R05071)

Pathways
Valine, leucine and isoleucine biosynthesis (map00290)
Pantothenate and CoA biosynthesis (map00770)
Metabolic pathways (map01100)
Biosynthesis of secondary metabolites (map01110)
2-Oxocarboxylic acid metabolism (map01210)
Biosynthesis of amino acids (map01230)

Modules
Valine/isoleucine biosynthesis, pyruvate => valine / 2-oxobutanoate => isoleucine (M00019)
Isoleucine biosynthesis, threonine => 2-oxobutanoate => isoleucine (M00570)

Functional classification
Enzymes > 1. Oxidoreductases > 1.1  Acting on the CH-OH group of donors > 1.1.1  With NAD+ or NADP+ as acceptor > 1.1.1.86  ketol-acid reductoisomerase (NADP+)

Genes in model organisms
Saccharomyces cerevisiae (budding yeast): ILV5
Arabidopsis thaliana (thale cress): AT3G58610
Escherichia coli K-12 MG1655: ilvC
Bacillus subtilis subsp. subtilis 168: ilvC
Schizosaccharomyces pombe (fission yeast): ilv5
Oryza sativa japonica (Japanese rice): 4325375, 4339677
Mycobacterium tuberculosis H37Rv: ilvC
Pseudomonas aeruginosa PAO1: ilvC
Synechocystis sp. PCC 6803: ilvC

Cross-references
COG: COG0059
GO: 0004455

References
Wek RC and Hatfield GW. Nucleotide sequence and in vivo expression of the ilvY and ilvC genes in Escherichia coli K12. Transcription from divergent overlapping promoters. J Biol Chem 261:2441-50 (1986) PMID:3003115
Brinkmann-Chen S et al. Uncovering rare NADH-preferring ketol-acid reductoisomerases. Metab Eng 26:17-22 (2014) PMID:25172159 [EC:1.1.1.382 1.1.1.383]
